Slc22a16 (MGI:MGI:1918090)
GO-CAM causal activity model. Organism: Mus musculus.

Annotated activities:
- Slc22a16 has amine transmembrane transporter activity [sequence orthology: GO_REF:0000008]
- Slc22a16 has carnitine transmembrane transporter activity [sequence orthology: GO_REF:0000008]
- Slc22a16 acts causally upstream of or within transmembrane transport [sequence orthology: GO_REF:0000008]
- Slc22a16 acts causally upstream of or within carnitine transport [sequence orthology: GO_REF:0000008]
- Slc22a16 has transmembrane transporter activity [sequence orthology: GO_REF:0000008]
Other statements:
- Slc22a16 (located in plasma membrane) [sequence orthology: GO_REF:0000008]